EC 1.1.1.267: 1-deoxy-D-xylulose-5-phosphate reductoisomerase (BRENDA) (part 7 of 7)
Reaction: 2-C-methyl-D-erythritol 4-phosphate + NADP+ = 1-deoxy-D-xylulose 5-phosphate + NADPH + H+

Protein in Digitalis purpurea: studied in [Rad 2020]
Natural substrates and products in Digitalis purpurea: 1-deoxy-D-xylulose 5-phosphate + NADPH + H+ -> 2-C-methyl-D-erythritol 4-phosphate + NADP+ [Rad 2020]
Cofactors in Digitalis purpurea: NADP+ [Rad 2020]; NADPH [Rad 2020]
Function in Digitalis purpurea: physiological function (1-deoxy-xylulose-5-phosphate isomerase-reductase gene (DXR), catalyzes the NADP-dependent rearrangement and reduction of 1-deoxy-D-xylulose-5-phosphate (DXP) to 2-C-methyl-D-erythritol 4-phosphate (MEP), which is the key element for MEP-pathway that supports the main C5 units for the formation of mono and diterpenes. Plastidial MEP pathway is considered as the main important source of precursors for essential plastid isoprenoids) [Rad 2020]
Expression in Digitalis purpurea: elicitors have significant effects on the expression level of DXR and contents of cardenolide and digitoxin [Rad 2020]; up-regulated (the enzyme is induced by methyljasmonate, synergistically increased by polyamines spermidine, spermine, and putrescine. 100 mg/l spermidine + 0.05 mM methyljasmonate lead to 4.1 and 2.4folds increase of cardenolide and digitoxin compared to the control, respectively. The lowest induction levels of cardenolide and digitoxin are obtained by 0.2 mM methyljasmonate without polyamine) [Rad 2020]
Localisation in Digitalis purpurea: chloroplast [Rad 2020]
Source tissue in Digitalis purpurea: callus [Rad 2020]
Cloning in Digitalis purpurea: gene DXR, semi-quantitative RT-PCR enzyme expression analysis [Rad 2020]
Names used in Digitalis purpurea: 1-deoxy-D-xylulose 5-phosphate reductoisomerase [Rad 2020]; DXR [Rad 2020]

Protein in Artemisia annua: DXR1 (Q9SP64) (cv. CQF39) [Wang 2018]
Natural substrates and products in Artemisia annua: 1-deoxy-D-xylulose 5-phosphate + NADPH + H+ -> 2-C-methyl-D-erythritol 4-phosphate + NADP+ [Wang 2018]
Cofactors in Artemisia annua: NADP+ [Wang 2018]; NADPH [Wang 2018]
Function in Artemisia annua: metabolism (1-deoxy-D-xylulose-5-phosphate reductoisomerase (DXR), an important enzyme in the 2-C-methyl-D-erythritol-4-phosphate (MEP) pathway in plant plastids, provides the basic five-carbon units for isoprenoid biosynthesis. Roles of the MEP pathway in regulating growth, development, and artemisinin biosynthesis of Artemisia annua) [Wang 2018]
Localisation in Artemisia annua: chloroplast [Wang 2018]
Source tissue in Artemisia annua: leaf [Wang 2018]; seedling [Wang 2018]
Variants in Artemisia annua: DXR gene silencing by RNAi using Agrobacterium tumefaciens strain LBA4404, mutants phenotype, detailed analysis, overview. AaDXR-RNAi plants show no significant variation of stomatal length and density at the abaxial side of leaves. No significant alteration of floral initiation and flower opening is observed in the transgenic plants. The trichome density and area in leaves and flower buds are analyzed by fluorescence microscopy. It is evident that leaves of transgenic Artemisia annua in vegetative stage carry considerably lower density of trichomes than that of control. The trichome area of transgenic Artemisia annua is larger than that of control. During the flower formation, there is no difference of trichome density and area on flower bud surface between transgenic plants and control. Significant decline in chlorphylls Chla and Chlb is found in various growth stages of transgenic plants. Net photosynthesis rate of in DXRRNAi plants is decreased by 20.0-31.4% compared with that of the controls [Wang 2018]
Names used in Artemisia annua: AaDXR [Wang 2018]; DXR [Wang 2018]; DXR1 [Wang 2018]

Protein in Pseudomonas aeruginosa: studied in [Altincicek 2000, Deng 2009]
Natural substrates and products in Pseudomonas aeruginosa: 1-deoxy-D-xylulose 5-phosphate + NADPH + H+ => 2-C-methyl-D-erythritol 4-phosphate + NADP+ [Altincicek 2000]
Cofactors in Pseudomonas aeruginosa: NADP+ [Altincicek 2000]
Inhibitors (-) in Pseudomonas aeruginosa: fosmidomycin [Altincicek 2000]; FR-900098 [Altincicek 2000]; 1-hydroxy-5-phenylpyridin-2(1H)-one (minimal inhibitory concentration for growth 0.05 mM) [Deng 2009]; 4-benzylbenzene-1,2-diol (minimal inhibitory concentration for growth 0.2 mM) [Deng 2009]; biphenyl-3,4-diol (minimal inhibitory concentration for growth 0.2 mM) [Deng 2009]
Cloning in Pseudomonas aeruginosa: overexpression in Escherichia coli [Altincicek 2000]
Purification in Pseudomonas aeruginosa: of recombinant protein [Altincicek 2000]
Names used in Pseudomonas aeruginosa: DXP-reductoisomerase [Altincicek 2000]

Protein in Ginkgo biloba: Q5J7B3 (DXR-like mRNA) [Kim 2006]
Natural substrates and products in Ginkgo biloba: 1-deoxy-D-xylulose 5-phosphate + NADPH + H+ -> 2-C-methyl-D-erythritol 4-phosphate + NADP+ (the enzyme catalyzes the second committed step in the 2C-methyl-D-erythritol 4-phosphate pathway for biosynthesis of isopentenyl diphosphate) [Kim 2006]
Substrates and products in Ginkgo biloba: 1-deoxy-D-xylulose 5-phosphate + NADPH + H+ -> 2-C-methyl-D-erythritol 4-phosphate + NADP+ [Kim 2006]
Cofactors in Ginkgo biloba: NADPH [Kim 2006]
Source tissue in Ginkgo biloba: embryo (root) [Kim 2006]; leaf [Kim 2006]; root (embryonic, higher expression level) [Kim 2006]
Variants in Ginkgo biloba: rescuing of Escherichia coli enzyme-knockout mutants by the Ginkgo gene clone from embryonic roots [Kim 2006]
Cloning in Ginkgo biloba: DNA and amino acid sequence determination and analysis, phylogenetic tree, functional complementation of Escherichia coli DXR-knockout mutants [Kim 2006]
Names used in Ginkgo biloba: 1-deoxy-D-xylulose 5-phosphate reductoisomerase [Kim 2006]; DXR [Kim 2006]

Protein in Rauvolfia verticillata: Q1L7P3 [Liao 2007]
Cofactors in Rauvolfia verticillata: NADPH (sequence contains a highly conserved NADPH-binding motif in the N-terminal region) [Liao 2007]
Localisation in Rauvolfia verticillata: plastid (sequence contains a plastid targeting signal) [Liao 2007]
Source tissue in Rauvolfia verticillata: flower (lowest transcription level among the tissues examined) [Liao 2007]; fruit (highest transcription level among the tissues examined) [Liao 2007]; leaf [Liao 2007]; root [Liao 2007]; stem [Liao 2007]
Subunits in Rauvolfia verticillata: x * 51300, calculated [Liao 2007]
Molecular weight in Rauvolfia verticillata: 51300 Da (x * 51300, calculated) [Liao 2007]
pI in Rauvolfia verticillata: 5.9 (calculated) [Liao 2007]

Protein in Catharanthus roseus: studied in [Guirimand 2020]
Natural substrates and products in Catharanthus roseus: 1-deoxy-D-xylulose 5-phosphate + NADPH + H+ -> 2-C-methyl-D-erythritol 4-phosphate + NADP+ [Guirimand 2020]
Cofactors in Catharanthus roseus: NADP+ [Guirimand 2020]; NADPH [Guirimand 2020]
Function in Catharanthus roseus: metabolism (the enzyme is involved in the 2C-methyl-D-erythritol 4-phosphate (MEP) pathway in leaves. The MEP pathway initiates the biosynthesis of highly valuable monoterpene indole alkaloids (MIAs). The MIA biosynthetic pathway shows in leaves a complex compartmentation occuring at both the cellular and subcellular levels, notably for some gene products of the MEP pathway. All MEP pathway genes are coordinately and mainly expressed in internal phloem-associated parenchyma of young leaves, reinforcing the role of this tissue in MIA biosynthesis. A potential role of stromules in enhancing MIA precursor exchange with other cell compartments to favor metabolic fluxes towards the MIA biosynthesis. The MEP pathway produces both isopentenyl diphosphate (IPP) and dimethylallyl diphosphate (DMAPP) through seven enzymatic reactions initiated by the synthesis of 1-deoxy-D-xylulose 5-phosphate (DXP) from pyruvate and glyceraldehyde 3-phosphate. This reaction is catalyzed by DXP synthase (DXS), encoded by a small gene family in higher plants. The DXS isogenes have been clustered into two related gene groups: Clade I-DXS including housekeeping genes and Clade II-DXS including genes associated with plant defense and secondary metabolism. DXP is then sequentially converted into MEP by DXP reductoisomerase (DXR) and into 4-(cytidine 5'-diphospho)-2-C-methyl-D-erythritol (CDP-ME) following the addition of cytidine triphosphate by CDP-ME synthase (CMS), pathway overview. MEP pathway enzymes are targeted to plastids) [Guirimand 2020]
Localisation in Catharanthus roseus: chloroplast (diffuse in stroma and stromules of plastids, immunogold labeling of DXR in the stroma of plastids from Catharanthus roseus leaf cells) [Guirimand 2020]; enzyme 1-deoxy-D-xylulose 5-phosphate reductoisomerase exhibits an artifactual aggregated pattern of localization due to high protein accumulation. It is rather diffuse in stroma and stromules of plastids, subcellular localization study, MEP pathway gene RNA seq coexpression pattern, overview [Guirimand 2020]
Source tissue in Catharanthus roseus: CR6 cell [Guirimand 2020]; leaf (all MEP pathway genes are coordinately and mainly expressed in internal phloem-associated parenchyma of young leaves) [Guirimand 2020]
Cloning in Catharanthus roseus: gene DXR, recombinant expression of YFP-tagged enzyme DXR in Catharanthus roseus cells [Guirimand 2020]
Names used in Catharanthus roseus: 1-deoxy-D-xylulose 5-phosphate reductoisomerase [Guirimand 2020]

Protein in Camptotheca acuminata: DXR (A1XG19) [Yao 2008]
Activators (+) in Camptotheca acuminata: methyl jasmonate (strong induction, reaching the highest level after 24 h of the treatment, and gradually decreasing thereafter) [Yao 2008]
Source tissue in Camptotheca acuminata: leaf (weak expression of mRNA) [Yao 2008]; root (weak expression of mRNA) [Yao 2008]; stem (strong expression of mRNA) [Yao 2008]
Variants in Camptotheca acuminata: functional complementation of Escherichia coli mutant lacking 1-deoxy-D-xylulose 5-phosphate reductoisomerase activity [Yao 2008]
Subunits in Camptotheca acuminata: x * 51400, calculated [Yao 2008]
Molecular weight in Camptotheca acuminata: 51400 Da (x * 51400, calculated) [Yao 2008]
pI in Camptotheca acuminata: 7.2 (calculated) [Yao 2008]

Protein in Mentha x piperita: peppermint [Mahmoud 2001]; studied in [Lange 1999]
Natural substrates and products in Mentha x piperita: 1-deoxy-D-xylulose 5-phosphate + NADPH + H+ => 2-C-methyl-D-erythritol 4-phosphate + NADP+ [Mahmoud 2001, Lange 1999]
Cofactors in Mentha x piperita: NADP+ [Mahmoud 2001, Lange 1999]
Molecular weight in Mentha x piperita: 43500 Da (sequence analysis) [Lange 1999]
Cloning in Mentha x piperita: overexpression and antisense downregulation in transformed peppermint plants [Mahmoud 2001, Lange 1999]
Names used in Mentha x piperita: 1-deoxyxylulose-5-phosphate reductoisomerase [Mahmoud 2001]; DXR [Mahmoud 2001]

Protein in Mycobacterium tuberculosis H37Rv: gene Rv2870c [Henriksson 2006]; gene ispC [Dhiman 2005]; dxr (P9WNS1) [Henriksson 2007, Andaloussi 2011, Kholodar 2014, Haymond 2018, Kesharwani 2021]
Natural substrates and products in Mycobacterium tuberculosis H37Rv: 1-deoxy-D-xylulose 5-phosphate + NADPH + H+ -> 2-C-methyl-D-erythritol 4-phosphate + NADP+ (second step of the deoxyxylulose 5-phosphate/methylerythritol 4-phosphate pathway with end product isopentenylphosphate) [Henriksson 2006]; 1-deoxy-D-xylulose 5-phosphate + NADPH + H+ <=> 2-C-methyl-D-erythritol 4-phosphate + NADP+ (first committed step in the mevalonate-independent isopentenyl diphosphate biosynthetic pathway, overview) [Dhiman 2005]; 1-deoxy-D-xylulose 5-phosphate + NADPH + H+ -> 2-C-methyl-D-erythritol 4-phosphate + NADP+ [Andaloussi 2011, Haymond 2018, Kesharwani 2021]
Substrates and products in Mycobacterium tuberculosis H37Rv: 1-deoxy-D-xylulose 5-phosphate + NADPH + H+ -> 2-C-methyl-D-erythritol 4-phosphate + NADP+ [Henriksson 2006, Kholodar 2014]; 1-deoxy-D-xylulose 5-phosphate + NADPH + H+ <=> 2-C-methyl-D-erythritol 4-phosphate + NADP+ (the forward direction is preferred) [Dhiman 2005]

Protein in Aquilaria sinensis: A0A059VDA9 [Liu 2015]
Source tissue in Aquilaria sinensis: leaf (weak expression) [Liu 2015]; root (strong expression) [Liu 2015]; stem (strong expression) [Liu 2015]
Post-translational modification in Aquilaria sinensis: proteolytic modification (sequence contains a conserved transit peptide for plastids) [Liu 2015]
Subunits in Aquilaria sinensis: x * 51589, calculated [Liu 2015]
Molecular weight in Aquilaria sinensis: 51859 Da [Liu 2015]
pI in Aquilaria sinensis: 6.3 (calculated) [Liu 2015]

Protein in Thymus vulgaris: DXR (A0A1U9X9N3) [Mirzaei 2017]
Natural substrates and products in Thymus vulgaris: 1-deoxy-D-xylulose 5-phosphate + NADPH + H+ -> 2-C-methyl-D-erythritol 4-phosphate + NADP+ [Mirzaei 2017]
Cofactors in Thymus vulgaris: NADP+ [Mirzaei 2017]; NADPH [Mirzaei 2017]
Function in Thymus vulgaris: metabolism (induction of DXR expression causes increased thymol and carvacrol production) [Mirzaei 2017]
Expression in Thymus vulgaris: up-regulated (water stress induces expression of DXR, highest gene expression of DXR, and also highest carotinoid content, is observed at 70% of control) [Mirzaei 2017]
Names used in Thymus vulgaris: 1-deoxy-D-xylulose 5-phosphate reductoisomerase [Mirzaei 2017]; DXR [Mirzaei 2017]

Protein in Glycine max: studied in [Zhang 2008]
Localisation in Glycine max: plastid (sequence contains a N-terminal plastid targeting sequence, plastidial localization of green fluorescent protein fusion protein) [Zhang 2008]
Source tissue in Glycine max: expressed in all photosynthetic tissues except pod wall and root [Zhang 2008]
Subunits in Glycine max: x * 76400, calculated [Zhang 2008]
Molecular weight in Glycine max: 76400 Da (x * 76400, calculated) [Zhang 2008]
pI in Glycine max: 7.2 (calculated) [Zhang 2008]
Cloning in Glycine max: expression in tobacco as green fluorescent protein fusion protein [Zhang 2008]

Protein in Dendrobium catenatum: W0FI66 [Fan 2016]
Expression in Dendrobium catenatum: transcript levels are not regulated by brassinolide [Fan 2016]; up-regulated (transcript levels are induced by abscisic acid, methyl jasmonate and salicylic acid) [Fan 2016]
Source tissue in Dendrobium catenatum: leaf [Fan 2016]; protocorm [Fan 2016]; root (high expression level) [Fan 2016]; stem (high expression level) [Fan 2016]

Protein in Zea mays: upregulation in root during mycorrhization [Hans 2004]
Localisation in Zea mays: plastid (around the arbuscules, the main symbiotic structures) [Hans 2004]
Source tissue in Zea mays: leaf [Hans 2004]; root [Hans 2004]; seedling [Hans 2004]

Protein in Picea abies: DXS1 (A7LA00), DXS2A (A7LA01), DXS2B (A7LA02) (DXS1 (A7LA00): isoform DXS1, type I enzyme; DXS2A (A7LA01): isoform DXS2a, type II enzyme. Induced expression after treatment with chitosan, methyl salicylate, and fungal pathogen Ceratocystis polonica; DXS2B (A7LA02): isoform DXS2b, type II enzyme. Induced expression after treatment with chitosan and methyl salicylate, but not by fungal pathogen Ceratocystis polonica) [Phillips 2007]
Activators (+) in Picea abies: chitosan (induces expression) [Phillips 2007]; methyl jasmonate (induces expression) [Phillips 2007]
Source tissue in Picea abies: bark (constitutive expression, not affected by wounding or fungal application) [Phillips 2007]

Protein in Bacillus subtilis: studied in [Lauw 2008]
Substrates and products in Bacillus subtilis: used for the synthesis of [1-13C1]2C-methyl-D-erythritol 4-phosphate and [3-13C1]2C-methyl-D-erythritol 4-phosphate [Lauw 2008]
Names used in Bacillus subtilis: 1-deoxy-D-xylulose-5-phosphate synthase [Lauw 2008]; DXR [Lauw 2008]

Protein in Vitis vinifera x Vitis riparia / Vitis vinifera x Vitis vinifera: studied in [Battilana 2009]
Function in Vitis vinifera x Vitis riparia / Vitis vinifera x Vitis vinifera: physiological function (involved in terpenoid metabolism) [Battilana 2009]
Names used in Vitis vinifera x Vitis riparia / Vitis vinifera x Vitis vinifera: 1-deoxy-D-xylulose 5-phosphate reductoisomerase [Battilana 2009]; DXR [Battilana 2009]

Protein in Bacillus anthracis: studied in [Deng 2009]
Inhibitors (-) in Bacillus anthracis: 1-hydroxy-5-phenylpyridin-2(1H)-one (minimal inhibitory concentration for growth 0.02 mM) [Deng 2009]; 4-benzylbenzene-1,2-diol (minimal inhibitory concentration for growth 0.2 mM) [Deng 2009]; biphenyl-3,4-diol (minimal inhibitory concentration for growth 0.2 mM) [Deng 2009]

Protein in Micrococcus luteus: studied in [Deng 2009]
Inhibitors (-) in Micrococcus luteus: 1-hydroxy-5-phenylpyridin-2(1H)-one (minimal inhibitory concentration for growth 0.1 mM) [Deng 2009]; 4-benzylbenzene-1,2-diol (minimal inhibitory concentration for growth 0.2 mM) [Deng 2009]; biphenyl-3,4-diol (minimal inhibitory concentration for growth 0.2 mM) [Deng 2009]

Protein in Vibrio vulnificus CMCP6: dxr (Q8DBF5) [Ussin 2018]
Natural substrates and products in Vibrio vulnificus CMCP6: 1-deoxy-D-xylulose 5-phosphate + NADPH + H+ -> 2-C-methyl-D-erythritol 4-phosphate + NADP+ [Ussin 2018]
Substrates and products in Vibrio vulnificus CMCP6: 1-deoxy-D-xylulose 5-phosphate + NADPH + H+ -> 2-C-methyl-D-erythritol 4-phosphate + NADP+ (i.e. DXP) [Ussin 2018]; VvDxr residues S186, H209, S222, N227 and K228 may participate in binding of the DXP substrate's phosphate moiety. These residues are conserved. H209 is a part of a flexible loop (209-HPXWXMG-115) that closes on the active site upon substrate binding. While H209 interacts with the phosphate group, W211 and M213 shield the remaining part of Dxp from solvent [Ussin 2018]

Protein in Escherichia coli O157: dxr (Q8X8Y1) [Li 2013]
Substrates and products in Escherichia coli O157: C3-C4 substrate binding mode in which DXP chelates a DXR-bound divalent cation via its hydroxyl groups at C3 and C4. The conversion of 1-deoxy-D-xylulose 5-phosphate to 2-methyl-D-erythritol 4-phosphate max include a pseudo-single molecule transition state of the retro-aldol intermediates [Li 2013]

Protein in Francisella tularensis subsp. novicida U112: dxr (A0Q7Y5) [Haymond 2018]
Natural substrates and products in Francisella tularensis subsp. novicida U112: 1-deoxy-D-xylulose 5-phosphate + NADPH + H+ -> 2-C-methyl-D-erythritol 4-phosphate + NADP+ [Haymond 2018]

Protein in Mycobacterium tuberculosis ATCC 25618: dxr (P9WNS1) [Haymond 2018, Kesharwani 2021]
Natural substrates and products in Mycobacterium tuberculosis ATCC 25618: 1-deoxy-D-xylulose 5-phosphate + NADPH + H+ -> 2-C-methyl-D-erythritol 4-phosphate + NADP+ [Haymond 2018, Kesharwani 2021]

Protein in Yersinia pestis A1122: dxr (Q8ZH62) [Haymond 2018]
Natural substrates and products in Yersinia pestis A1122: 1-deoxy-D-xylulose 5-phosphate + NADPH + H+ -> 2-C-methyl-D-erythritol 4-phosphate + NADP+ [Haymond 2018]

Protein in Mycolicibacterium smegmatis ATCC 700084: dxr (A0QVH7) [Munier 2017]
Natural substrates and products in Mycolicibacterium smegmatis ATCC 700084: 1-deoxy-D-xylulose 5-phosphate + NADPH + H+ -> 2-C-methyl-D-erythritol 4-phosphate + NADP+ [Munier 2017]

Protein in no activity in Homo sapiens: studied in [Liu 2012]

Protein in Escherichia coli UPEC: Q1RG16 [Zingle 2014]

References:
[Mahmoud 2001] Mahmoud, S.S.; Croteau, R.B. Metabolic engineering of essential oil yield and composition in mint by altering expression of deoxyxylulose phosphate reductoisomerase and menthofuran synthase (2001), Proc. Natl. Acad. Sci. USA, 98, 8915-8920.
[Altincicek 2000] Altincicek, B.; Hintz, M.; Sanderbrand, S.; Wiesner, J.; Beck, E.; Jomaa, H. Tools for discovery of inhibitors of the 1-deoxy-D-xylulose 5-phosphate (DXP) synthase and DXP reductoisomerase: an approach with enzymes from the pathogenic bacterium Pseudomonas aeruginosa (2000), FEMS Microbiol. Lett., 190, 329-333.
[Lange 1999] Lange, B.M.; Croteau, R. Isoprenoid biosynthesis via a mevalonate-independent pathway in plants: Cloning and heterologous expression of 1-deoxy-D-xylulose-5-phosphate reductoisomerase from peppermint (1999), Arch. Biochem. Biophys., 365, 170-174.
[Hans 2004] Hans, J.; Hause, B.; Strack, D.; Walter, M.H. Cloning, characterization, and immunolocalization of a mycorrhiza-inducible 1-deoxy-d-xylulose 5-phosphate reductoisomerase in arbuscule-containing cells of maize (2004), Plant Physiol., 134, 614-624.
[Henriksson 2006] Henriksson, L.M.; Bjoerkelid, C.; Mowbray, S.L.; Unge, T. The 1.9 A resolution structure of Mycobacterium tuberculosis 1-deoxy-D-xylulose 5-phosphate reductoisomerase, a potential drug target (2006), Acta Crystallogr. Sect. D, D62, 807-813.
[Dhiman 2005] Dhiman, R.K.; Schaeffer, M.L.; Bailey, A.M.; Testa, C.A.; Scherman, H.; Crick, D.C. 1-Deoxy-D-xylulose 5-phosphate reductoisomerase (IspC) from Mycobacterium tuberculosis: towards understanding mycobacterial resistance to fosmidomycin (2005), J. Bacteriol., 187, 8395-8402.
[Kim 2006] Kim, S.; Kuzuyama, T.; Chang, Y.; Song, K.; Kim, S. Identification of class 2 1-deoxy-D-xylulose 5-phosphate synthase and 1-deoxy-D-xylulose 5-phosphate reductoisomerase genes from Ginkgo biloba and their transcription in embryo culture with respect to ginkgolide biosynthesis (2006), Planta Med., 72, 234-240.
[Henriksson 2007] Henriksson, L.M.; Unge, T.; Carlsson, J.; Aqvist, J.; Mowbray, S.L.; Jones, T.A. Structures of Mycobacterium tuberculosis 1-deoxy-D-xylulose-5-phosphate reductoisomerase provide new insights into catalysis (2007), J. Biol. Chem., 282, 19905-19916.
[Yao 2008] Yao, H.; Gong, Y.; Zuo, K.; Ling, H.; Qiu, C.; Zhang, F.; Wang, Y.; Pi, Y.; Liu, X.; Sun, X.; Tang, K. Molecular cloning, expression profiling and functional analysis of a DXR gene encoding 1-deoxy-D-xylulose 5-phosphate reductoisomerase from Camptotheca acuminata (2008), J. Plant Physiol., 165, 203-213.
[Zhang 2008] Zhang, M.; Li, K.; Zhang, C.; Gai, J.; Yu, D. Identification and characterization of class 1 DXS gene encoding 1-deoxy-D: -xylulose-5-phosphate synthase, the first committed enzyme of the MEP pathway from soybean (2008), Mol. Biol. Rep., 36, 879-887.
[Phillips 2007] Phillips, M.A.; Walter, M.H.; Ralph, S.G.; Dabrowska, P.; Luck, K.; Uros, E.M.; Boland, W.; Strack, D.; Rodriguez-Concepcion, M.; Bohlmann, J.; Gershenzon, J. Functional identification and differential expression of 1-deoxy-D-xylulose 5-phosphate synthase in induced terpenoid resin formation of Norway spruce (Picea abies) (2007), Plant Mol. Biol., 65, 243-257.
[Liao 2007] Liao, Z.; Chen, R.; Chen, M.; Yang, C.; Wang, Q.; Gong, Y. A new 1-Deoxy-D-xylulose 5-phosphate reductoisomerase gene encoding the committed-step enzyme in the MEP pathway from Rauvolfia verticillata (2007), Z. Naturforsch. C, 62, 296-304.
[Lauw 2008] Lauw, S.; Illarionova, V.; Bacher, A.; Rohdich, F.; Eisenreich, W. Biosynthesis of isoprenoids: studies on the mechanism of 2C-methyl-D-erythritol-4-phosphate synthase (2008), FEBS J., 275, 4060-4073.
[Battilana 2009] Battilana, J.; Costantini, L.; Emanuelli, F.; Sevini, F.; Segala, C.; Moser, S.; Velasco, R.; Versini, G.; Stella Grando, M. The 1-deoxy-D: -xylulose 5-phosphate synthase gene co-localizes with a major QTL affecting monoterpene content in grapevine (2009), Theor. Appl. Genet., 118, 653-669.
[Deng 2009] Deng, L.; Sundriyal, S.; Rubio, V.; Shi, Z.Z.; Song, Y. Coordination chemistry based approach to lipophilic inhibitors of 1-deoxy-D-xylulose-5-phosphate reductoisomerase (2009), J. Med. Chem., 52, 6539-6542.
[Liu 2012] Liu, J.; Murkin, A.S. Pre-steady-state kinetic analysis of 1-deoxy-D-xylulose-5-phosphate reductoisomerase from Mycobacterium tuberculosis reveals partially rate-limiting product release by parallel pathways (2012), Biochemistry, 51, 5307-5319.
[Andaloussi 2011] Andaloussi, M.; Henriksson, L.M.; Wieckowska, A.; Lindh, M.; Bjoerkelid, C.; Larsson, A.M.; Suresh, S.; Iyer, H.; Srinivasa, B.R.; Bergfors, T.; Unge, T.; Mowbray, S.L.; Larhed, M.; Jones, T.A.; Karlen, A. Design, synthesis, and X-ray crystallographic studies of alpha-aryl substituted fosmidomycin analogues as inhibitors of Mycobacterium tuberculosis 1-deoxy-D-xylulose 5-phosphate reductoisomerase (2011), J. Med. Chem., 54, 4964-4976.
[Kholodar 2014] Kholodar, S.A.; Tombline, G.; Liu, J.; Tan, Z.; Allen, C.L.; Gulick, A.M.; Murkin, A.S. Alteration of the flexible loop in 1-deoxy-D-xylulose-5-phosphate reductoisomerase boosts enthalpy-driven inhibition by fosmidomycin (2014), Biochemistry, 53, 3423-3431.
[Zingle 2014] Zingle, C.; Tritsch, D.; Grosdemange-Billiard, C.; Rohmer, M. Catechol-rhodanine derivatives: Specific and promiscuous inhibitors of Escherichia coli deoxyxylulose phosphate reductoisomerase (DXR) (2014), Bioorg. Med. Chem., 22, 3713-3719.
[Li 2013] Li, H.; Tian, J.; Sun, W.; Qin, W.; Gao, W.Y. Mechanistic insights into 1-deoxy-D-xylulose 5-phosphate reductoisomerase, a key enzyme of the MEP terpenoid biosynthetic pathway (2013), FEBS J., 280, 5896-5905.
[Liu 2015] Liu, J.; Xu, Y.; Liang, L.; Wei, J. Molecular cloning, characterization and expression analysis of the gene encoding 1-deoxy-D-xylulose 5-phosphate reductoisomerase from Aquilaria sinensis (Lour.) Gilg (2015), J. Genet., 94, 239-249.
[Fan 2016] Fan, H.; Wu, Q.; Wang, X.; Wu, L.; Cai, Y.; Lin, Y. Molecular cloning and expression of 1-deoxy-d-xylulose-5-phosphate synthase and 1-deoxy-d-xylulose-5-phosphate reductoisomerase in Dendrobium officinale (2016), Plant Cell Tissue Organ Cult., 125, 381-385.
[Mirzaei 2017] Mirzaei, F.; Fatehi, F.; Ismaili, A.; Yaghotipoor, A.; Qaderi, A. Expression of genes 1-deoxy-D-xylulose 5-phosphate reductoisomerase (DXR), sabinene synthase (Tctps1) and alpha-terpineol synthase (Tctps5) and its relation to thymol and carvacrol biosynthesis in Thymus vulgaris under water deficit stress (2017), J. Med. Plants, 16, 58-70 .
[Haymond 2018] Haymond, A.; Dowdy, T.; Johny, C.; Johnson, C.; Ball, H.; Dailey, A.; Schweibenz, B.; Villarroel, K.; Young, R.; Mantooth, C.J.; Patel, T.; Bases, J.; Dowd, C.S.; Couch, R.D. A high-throughput screening campaign to identify inhibitors of DXP reductoisomerase (IspC) and MEP cytidylyltransferase (IspD) (2018), Anal. Biochem., 542, 63-75 .
[Ussin 2018] Ussin, N.K.; Bagnell, A.M.; Offermann, L.R.; Abdulsalam, R.; Perdue, M.L.; Magee, P.; Chruszcz, M. Structural characterization of 1-deoxy-D-xylulose 5-phosphate reductoisomerase from Vibrio vulnificus (2018), Biochim. Biophys. Acta, 1866, 1209-1215 .
[Munier 2017] Munier, M.; Tritsch, D.; Krebs, F.; Esque, J.; Hemmerlin, A.; Rohmer, M.; Stote, R.; Grosdemange-Billiard, C. Synthesis and biological evaluation of phosphate isosters of fosmidomycin and analogs as inhibitors of Escherichia coli and Mycobacterium smegmatis 1-deoxyxylulose 5-phosphate reductoisomerases (2017), Bioorg. Med. Chem., 25, 684-689 .
[Kesharwani 2021] Kesharwani, S.; Sundriyal, S. Non-hydroxamate inhibitors of 1-deoxy-D-xylulose 5-phosphate reductoisomerase (DXR) a critical review and future perspective (2021), Eur. J. Med. Chem., 213, 113055 .
[Rad 2020] Rad, M.; Abdossi, V.; Moradi, P.; Rakhshandehroo, F.; Mehrafarin, A. Expression analysis of gene encoding 1-deoxy-D-xylulose 5-phosphate reductoisomerase (DXR) and cardenolide and digitoxin production in digitalis purpurea L. using polyamines and methyl jasmonate as elicitors (2020), J. Agric. Sci. Technol., 22, 1551-1561 .
[Wang 2018] Wang, C.; Lei, X.; Xia, J.; Wang, J. Effect of down-regulating 1-deoxy-D-xylulose-5-phosphate reductoisomerase by RNAi on growth and artemisinin biosynthesis in Artemisia annua L. (2018), Plant Growth Regul., 84, 549-559 .
[Guirimand 2020] Guirimand, G.; Guihur, A.; Perello, C.; Phillips, M.; Mahroug, S.; Oudin, A.; Duge de Bernonville, T.; Besseau, S.; Lanoue, A.; Giglioli-Guivarch, N.; Papon, N.; St-Pierre, B.; Rodriguez-Concepcion, M.; Burlat, V.; Courdavault, V. Cellular and subcellular compartmentation of the 2C-methyl-D-erythritol 4-phosphate pathway in the Madagascar periwinkle (2020), Plants (Basel), 9, 462 .